Data on one enzyme class from the literature (BRENDA) (part 1 of 2)
Reaction: Hydrolysis of (1->4)-alpha-D-glucosidic linkages in amylaceous polysaccharides, to remove successive maltohexaose residues from the non-reducing chain ends
Reaction and mechanism in Klebsiella pneumoniae: (Glcalpha(1-4))m + H2O = (Glcalpha(1-4))m-6 + maltohexaose (mechanism of transglycosylation) [Ogawa 1990, Monma 1983]; (Glcalpha(1-4))m + H2O = (Glcalpha(1-4))m-6 + maltohexaose (exo-alpha amylase, products have alpha-configuration) [Nakakuki 1984, Kainuma 1975]; (Glcalpha(1-4))m + H2O = (Glcalpha(1-4))m-6 + maltohexaose (reaction mechanism is exo) [Kainuma 1975, Kainuma 1972, Nakakuki 1982a, Nakakuki 1982b]
Substrates and products in Klebsiella pneumoniae: amylose + H2O -> maltohexaose (short-chain amylose, DP, average degree of polymerization, = 23; product: main product, 40% maltohexaose) [Ogawa 1990, Nakakuki 1984, Monma 1983]; maltoheptaose + p-nitrophenyl alpha-glucoside -> p-nitrophenyl alpha-maltoheptaoside + D-glucose (transglycosylation, mechanism; product: p-nitrophenyl alpha-maltoheptaoside useful substrate for assay of human alpha-amylase in serum and urine) [Ogawa 1990]; amylose + H2O -> maltohexaose (short-chain amylose, DP, average degree of polymerization, = 23; product: alpha-configuration) [Nakakuki 1984]; amylose + H2O -> maltohexaose (partially-oxidized potato amylose; product: main product, 40% maltohexaose) [Nakakuki 1984]; amylose + H2O -> maltohexaose (partially-oxidized potato amylose; product: alpha-configuration) [Nakakuki 1984]; maltohexaose + H2O -> maltose + maltotetraose (product: main product) [Nakakuki 1984, Monma 1983]; maltohexaose + H2O -> D-glucose + maltopentaose [Nakakuki 1984, Nakakuki 1983]; maltohexaose + H2O -> maltotriose + ? [Nakakuki 1984, Nakakuki 1983]; maltooligosaccharide + H2O -> maltohexaose + ? (product: alpha-configuration) [Nakakuki 1984]; products have alpha-configuration [Nakakuki 1984, Kainuma 1975]; starch + H2O -> maltohexaose + ? (blue starch: not a substrate) [Nakakuki 1984]; maltohexaose + H2O -> D-glucose + maltopentaose (product: small amounts) [Monma 1983]; maltohexaose + H2O -> maltotriose + ? (product: small amounts) [Monma 1983]; maltooligosaccharide + H2O -> maltohexaose + ? (maltooligosaccharide larger than G6, maltohexaose; product: main product) [Monma 1983, Kainuma 1972]; maltooligosaccharide + H2O -> maltooligosaccharide + ? (6 glucose units and shorter; product: with less than 6 glucose units) [Monma 1983]; maltotetraose -> maltohexaose + maltose (transglycosylation, mechanism; product: main product) [Monma 1983]; substrate and product specificity, overview [Monma 1983, Kainuma 1975, Nakakuki 1982a]; short-chain amylose + H2O -> ? [Monma 1983]; starch + H2O -> maltohexaose + ? [Monma 1983]; amylopectin + H2O -> maltohexaose + ? [Kainuma 1975, Nakakuki 1982a]; amylopectin beta-amylase limit dextrin + H2O -> oligosaccharide (product: branched oligosaccharide: B6, B7 and B8) [Kainuma 1975]; amylose + H2O -> maltohexaose (short-chain amylose, DP, average degree of polymerization, = 23) [Kainuma 1975, Nakakuki 1982a]; amylose + H2O -> maltohexaose (reduced short-chain amylose: about 95% of the rate of short-chain amylose) [Kainuma 1975, Nakakuki 1982a]
Substrates and products in Klebsiella pneumoniae: amylose + H2O -> maltohexaose (high molecular weight amylose: about 50% of the rate of short-chain amylose) [Kainuma 1975]; glycogen + H2O -> maltohexaose [Kainuma 1975, Nakakuki 1982a]; glycogen beta-amylase limit dextrin + H2O -> oligosaccharide (poor substrate; product: branched oligosaccharide: B6, B7 and B8) [Kainuma 1975]; maltohexaose + H2O -> maltose + maltotetraose (poor substrate; product: main product) [Kainuma 1975, Kainuma 1972, Nakakuki 1982a]; alpha-cyclodextrin, beta-cyclodextrin, pullulan or maltohexaitol: not a substrate [Kainuma 1975]; exo action pattern [Kainuma 1975, Kainuma 1972, Nakakuki 1982a]; starch + H2O -> maltohexaose + ? (product: main product) [Kainuma 1975, Nakakuki 1983]; starch + H2O -> maltohexaose + ? (product: more than 30% maltohexaose) [Kainuma 1975]; amylose + H2O -> maltohexaose (short-chain amylose, DP, average degree of polymerization, = 23; product: main product, about 38% maltohexaose) [Nakakuki 1983]; maltohexaose + H2O -> maltose + maltotetraose [Nakakuki 1983]; action pattern on substrates of native and immobilized enzyme is almost the same [Nakakuki 1983]; amylopectin + H2O -> maltohexaose + ? (product: more than 35% maltohexaose) [Kainuma 1972]; amylose + H2O -> maltohexaose [Kainuma 1972]; maltotetraose -> maltohexaose + maltose [Kainuma 1972]; no reaction on pullulan [Kainuma 1972]; starch + H2O -> maltohexaose + ? (waxy-maize starch; product: main product) [Kainuma 1972, Nakakuki 1982a]; amylopectin beta-amylase limit dextrin + H2O -> oligosaccharide (product: branched oligosaccharides containing 5 to 10 glucose units, B5-B10) [Nakakuki 1982a]; amylose + H2O -> maltohexaose (potato amylose: about 57% of the rate of soluble starch) [Nakakuki 1982a]; glycogen beta-amylase limit dextrin + H2O -> oligosaccharide (product: branched oligosaccharides containing 5 to 10 glucose units, B5-B10) [Nakakuki 1982a]; no reaction on alpha-, beta- or gamma-cyclodextrin, pullulan and maltose [Nakakuki 1982a]; starch + H2O -> maltohexaose + ? (soluble starch; product: main product) [Nakakuki 1982a]; amylopectin beta-amylase limit dextrin + H2O -> oligosaccharide [Nakakuki 1982b]; glycogen beta-amylase limit dextrin + H2O -> oligosaccharide [Nakakuki 1982b]
Metals and ions in Klebsiella pneumoniae: Ca2+ (native enzyme, activation) [Kainuma 1975, Nakakuki 1983, Nakakuki 1982a]; Sr2+ (activation) [Kainuma 1975]; Ca2+ (immobilized enzyme, no activation) [Nakakuki 1983]; CoCl2 (native and immobilized enzyme, very slight activation) [Nakakuki 1983]; Mn2+ (immobilized enzyme, activation) [Nakakuki 1983]; native enzyme compared with immobilized enzyme [Nakakuki 1983]; NiCl2 (immobilized enzyme, slight activation) [Nakakuki 1983]; Sr2+ (native enzyme, very slight activation) [Nakakuki 1983]; Zn2+ (immobilized enzyme, very slight activation) [Nakakuki 1983]; Ca2+ (extracellular enzyme, slight activation) [Nakakuki 1982a]; CaCl2 (extracellular enzyme, slight activation) [Nakakuki 1982a]; Co2+ (extracellular enzyme, slight activation) [Nakakuki 1982a]; CoCl2 (extracellular enzyme, slight activation) [Nakakuki 1982a]; Mn2+ (extracellular enzyme, slight activation) [Nakakuki 1982a]; MnSO4 (extracellular enzyme, slight activation) [Nakakuki 1982a]
Activators (+) in Klebsiella pneumoniae: ethanol (transglycosylation, activation) [Ogawa 1990]; methanol (aqueous methanol system, up to 40% methanol, increases transglycosylation) [Ogawa 1990]; cysteine (very slight activation) [Kainuma 1975]
Inhibitors (-) in Klebsiella pneumoniae: 1-propanol (transglycosylation, inactivation) [Ogawa 1990]; AgNO3 [Kainuma 1975]; Ba2+ (very slight inactivation) [Kainuma 1975]; Co2+ (very slight inactivation) [Kainuma 1975]; Cu2+ [Kainuma 1975]; Hg2+ (native enzyme, completely) [Kainuma 1975]; HgCl2 (native enzyme, completely) [Kainuma 1975]; iodoacetamide (slight inactivation) [Kainuma 1975]; Mg2+ (slight inactivation) [Kainuma 1975]; p-chloromercuribenzoate (slight inactivation) [Kainuma 1975]; Sn2+ (slight inactivation) [Kainuma 1975]; Zn2+ [Kainuma 1975]; AgNO3 (native and immobilized enzyme, immobilized enzyme less than native enzyme) [Nakakuki 1983]; Al2(SO4)3 (immobilized enzyme, slight inactivation) [Nakakuki 1983]; Ba2+ (immobilized enzyme) [Nakakuki 1983]; Cu2+ (immobilized enzyme less than native enzyme) [Nakakuki 1983]; FeCl3 (immobilized enzyme) [Nakakuki 1983]; FeSO4 (native and immobilized enzyme) [Nakakuki 1983]; Hg2+ (immobilized enzyme, 61% inactivation; native enzyme, completely) [Nakakuki 1983]; HgCl2 (immobilized enzyme, 61% inactivation; native enzyme, completely) [Nakakuki 1983]; iodoacetamide (native enzyme: 11% inhibition, immobilized enzyme: 4% inhibition) [Nakakuki 1983]; Mg2+ (immobilized enzyme, slight inactivation) [Nakakuki 1983]; Mn2+ (native enzyme, slight inactivation) [Nakakuki 1983]; native enzyme compared with immobilized enzyme [Nakakuki 1983]; p-chloromercuribenzoate (native enzyme: 46% inhibition, immobilized enzyme: 15% inhibition) [Nakakuki 1983]; SrCl2 (immobilized enzyme) [Nakakuki 1983]; Zn2+ (native enzyme) [Nakakuki 1983]; Ag+ (extracellular enzyme, strong inhibition) [Nakakuki 1982a]; AgNO3 (extracellular enzyme, strong inhibition) [Nakakuki 1982a]; Cu2+ (extracellular enzyme, strong inhibition) [Nakakuki 1982a]; CuSO4 (extracellular enzyme, strong inhibition) [Nakakuki 1982a]; FeSO4 (extracellular enzyme) [Nakakuki 1982a]; Hg2+ (extracellular enzyme, completely) [Nakakuki 1982a]; HgCl2 (extracellular enzyme, completely) [Nakakuki 1982a]; iodoacetamide (extracellular enzyme, 1 mM: 11% inactivation; slight inactivation) [Nakakuki 1982a]; p-chloromercuribenzoate (extracellular enzyme, 1 mM: 46% inactivation) [Nakakuki 1982a]; Zn2+ (extracellular enzyme, strong inhibition) [Nakakuki 1982a]; ZnSO4 (extracellular enzyme, strong inhibition) [Nakakuki 1982a]
KM in Klebsiella pneumoniae: kinetic data [Monma 1983]; 0.46 mM for short-chain amylose [Monma 1983]; 7.68 mM for maltohexaose [Monma 1983]; 10.02 mM for maltopentaose [Monma 1983]; 50 mM for maltotetraose [Monma 1983]; native enzyme compared with immobilized enzyme, Km-value of native and immobilized enzyme for short-chain amylose is the same, for soluble starch Km-value of immobilized enzyme is larger than that of native enzyme [Nakakuki 1983]
Specific activity in Klebsiella pneumoniae: 8.2 µmol/min/mg (cell-bound enzyme) [Kainuma 1975, Nakakuki 1982a]; 15.6 µmol/min/mg [Nakakuki 1983]; 18.4 µmol/min/mg (extracellular enzyme) [Nakakuki 1982a, Nakakuki 1982b]
Localisation in Klebsiella pneumoniae: extracellular (ultraviolet induced mutant) [Ogawa 1990, Monma 1983, Nakakuki 1983, Nakakuki 1982a, Nakakuki 1982b]; extracellular [Nakakuki 1984]; extracellular (extracellular enzyme has the same characteristics as the cell-bound enzyme: enzyme is secreted extracellulary due to mutation of parent strain of Klebsiella pneumoniae) [Monma 1983, Nakakuki 1982a, Nakakuki 1982b]; cell bound [Kainuma 1975, Kainuma 1972, Nakakuki 1982a, Nakakuki 1982b]
Source tissue in Klebsiella pneumoniae: culture filtrate [Nakakuki 1982a, Nakakuki 1982b]
Subunits in Klebsiella pneumoniae: monomer (extracellular enzyme, 1 * 65000, SDS-PAGE) [Nakakuki 1982a]; x * 75921, calculation from nucleotide sequence [Momma 2000]
Molecular weight in Klebsiella pneumoniae: 54000 Da (gel filtration) [Kainuma 1975]; 48000 Da (cell-bound and extracellular enzyme, gel filtration) [Nakakuki 1982a, Nakakuki 1982b]; 65000 Da (extracellular enzyme, SDS-PAGE) [Nakakuki 1982a, Nakakuki 1982b]; 67000 Da (cell-bound enzyme, SDS-PAGE) [Nakakuki 1982a, Nakakuki 1982b]; 75921 Da (x * 75921, calculation from nucleotide sequence) [Momma 2000]; 67000 Da (SDS-PAGE) [Momma 2004]
pH optimum in Klebsiella pneumoniae: 8 (transglycosylation) [Ogawa 1990]; 6.8 (cell-bound enzyme) [Kainuma 1975, Nakakuki 1982a, Nakakuki 1982b]; native enzyme compared with immobilized enzyme, immobilized enzyme: optimum pH shifted slightly to acidic side [Nakakuki 1983]; 7 (cell-bound enzyme) [Kainuma 1972]; 7 (extracellular enzyme) [Nakakuki 1982a, Nakakuki 1982b]
pH range in Klebsiella pneumoniae: 5-9 (transglycosylation) [Ogawa 1990]; 3-9 (pH 3.0: 20% of maximum activity, pH 9.0: more than 60% of maximum activity) [Kainuma 1975]; 5.5-8 (more than 80% of maximum activity at 5.5 and 8.0) [Kainuma 1975]; native enzyme compared with immobilized enzyme [Nakakuki 1983]; 5-8 (immobilized enzyme, more than 80% of maximum activity between 5.0 and 8.0) [Nakakuki 1983]; 5-10 (extracellular enzyme, more than 20% activity at pH 5.0, more than 50% activity at pH 10.0) [Nakakuki 1982a, Nakakuki 1982b]; 6-8 (extracellular enzyme, more than 80% of maximum activity between pH 6.0 and 8.0) [Nakakuki 1982a]
Temperature optimum in Klebsiella pneumoniae: 35 °C (transglycosylation) [Ogawa 1990]; 50 °C (cell-bound enzyme) [Kainuma 1975]; native enzyme compared with immobilized enzyme [Nakakuki 1983]; 52 °C (immobilized enzyme) [Nakakuki 1983]; 45 °C (cell-bound enzyme) [Kainuma 1972]; 52 °C (extracellular enzyme) [Nakakuki 1982a, Nakakuki 1982b]; 60 °C (cell-bound enzyme) [Nakakuki 1982a, Nakakuki 1982b]
Temperature range in Klebsiella pneumoniae: 45 °C (transglycosylation, below, considerable inactivation at) [Ogawa 1990]; 20-80 °C (20°C: about 30% of maximum activity, 80°C: more than 20% of maximum activity) [Kainuma 1975]; native enzyme compared with immobilized enzyme [Nakakuki 1983]
pH stability in Klebsiella pneumoniae: 4 (transglycosylation, complete inactivation) [Ogawa 1990]; 3 (70% loss of activity) [Kainuma 1975]; 6-9 (cell-bound enzyme: 20% loss of activity, 60 min, 40°C) [Kainuma 1975, Nakakuki 1982a, Nakakuki 1982b]; 10 (50% loss of activity) [Kainuma 1975]; pH stability is improved by immobilization [Nakakuki 1983]; 3 (immobilized enzyme, 93% of activity retains) [Nakakuki 1983]; 4-11 (immobilized enzyme, stable between) [Nakakuki 1983]; 11.5 (immobilized enzyme, 85% of activity retained) [Nakakuki 1983]; pH stability: extracellular enzyme is a little more stable compared with the cell-bound enzyme [Nakakuki 1982a, Nakakuki 1982b]; extracellular enzyme, relatively wide pH stability [Nakakuki 1982a, Nakakuki 1982b]; 3 (extracellular enzyme, most of activity lost below pH 3.0) [Nakakuki 1982a]; 5-10 (extracellular enzyme, more than 80% of activity retains) [Nakakuki 1982a, Nakakuki 1982b]; 11 (extracellular enzyme, most of activity lost above pH 11.0) [Nakakuki 1982a]
Thermal stability in Klebsiella pneumoniae: 45 °C (transglycosylation, considerabe inactivation) [Ogawa 1990]; enzyme more thermostable in the presence of Ca2+ [Kainuma 1975, Nakakuki 1982a, Nakakuki 1982b]; 40 °C (completely stable up to, with Ca2+) [Kainuma 1975]; 50 °C (15 min at 50°C: 80% of activity retained, with Ca2+) [Kainuma 1975]; 60 °C (all activity lost after 15 min) [Kainuma 1975]; thermostability is improved by immobilization [Nakakuki 1983]; 50 °C (immobilized enzyme, completely stable up to) [Nakakuki 1983]; 75 °C (immobilized enzyme, 15 min at 75°C: 40% of activity retained) [Nakakuki 1983]; 20-45 °C (cell-bound enzyme, stable between, 1 h) [Kainuma 1972]; 50 °C (cell-bound enzyme, 50% of activity lost at 50°C) [Kainuma 1972]; 50 °C (cell-bound and extracellular enzyme, stable below 50°C, thermostability improved by addition of Ca2+) [Nakakuki 1982a, Nakakuki 1982b]; 55 °C (extracellular enzyme, stable up to 55°C in the presence of 2 mM CaCl2) [Nakakuki 1982a]
Stability in Klebsiella pneumoniae: Ca2+ stabilizes, enzyme is more thermostable in the presence of Ca2+ [Kainuma 1975, Nakakuki 1982a, Nakakuki 1982b]; substrate has protective effect on enzyme stability [Kainuma 1975]; immobilized enzyme is very stable [Nakakuki 1983]; immobilized enzyme stable to repeated use of 20 cycles [Nakakuki 1983]
Organic solvents in Klebsiella pneumoniae: Ethanol (stable and activation) [Ogawa 1990]; Methanol (stable up to 40%, at 50% methanol: inactivation of transglycosylation and hydrolysis) [Ogawa 1990]
Crystal structure in Klebsiella pneumoniae: microbatch technique with 80 mM sodium/potassium phosphate pH 6.2 buffer containing 8% polyethylene glycol 3350 and 40 mM sodium thiocyanate at 20°C [Momma 2004]
Cloning in Klebsiella pneumoniae: expressed in Escherichia coli strain B834(DE3) [Momma 2004]
Purification in Klebsiella pneumoniae: partial [Nakakuki 1983, Kainuma 1972]; DE-52 column chromatography, Sepharose FF column chromatography and Highload Superdex 200 column chromatography [Momma 2004]
Application in Klebsiella pneumoniae: synthesis (enzymatic reaction, transglycosylation, provides practical technique for industrial production of p-nitrophenyl alpha-maltoheptaoside, useful substrate for assay of human alpha-amylase in serum and urine) [Ogawa 1990]; synthesis (continuous production of maltohexaose on large scale using the immobilized exomaltohexaohydrolase) [Nakakuki 1983]
Substrates and products in Corallococcus sp. EGB: amylopectin + H2O -> ? [Li 2015]; amylose + H2O -> ? [Li 2015]; corn starch + H2O -> ? [Li 2015]; gamma-dextrin + H2O -> ? [Li 2015]; glycogen + H2O -> ? [Li 2015]; no reaction is observed for pullulan, dextran, and alpha- or beta-cyclodextrins [Li 2015]; soluble starch + H2O -> maltohexaose + maltopentaose + maltose + D-glucose + maltotriose + maltotetraose (maltohexaose accounts for 59.4% of the maltooligosaccharides produced. Glucose (3.9%), maltose (6.2%), maltotriose (8.1%), maltotetraose (8.3%), maltopentaose (8.8%) and maltoheptaose (5.3%)) [Li 2015]; sweet potato starch + H2O -> ? [Li 2015]; waxy maize starch + H2O -> maltohexaose + ? [Li 2015]
Metals and ions in Corallococcus sp. EGB: Ca2+ (1 mM, activation to 109% of control) [Li 2015]; K+ (1 mM, activation to 127% of control) [Li 2015]; Mg2+ (1 mM, activation to 117% of control) [Li 2015]
Activators (+) in Corallococcus sp. EGB: Triton X-100 (30 mg/ml, 1.2fold activation) [Li 2015]
Inhibitors (-) in Corallococcus sp. EGB: acetonitrile (20%, 38.6% loss of activity) [Li 2015]; Ba2+ (1 mM, 11.1% loss of activity) [Li 2015]; Co2+ (1 mM, 68.3% loss of activity) [Li 2015]; Cr3+ (1 mM, 10.1% loss of activity) [Li 2015]; Cu+ (1 mM, 83.1% loss of activity) [Li 2015]; Cu2+ (1 mM, 89.8% loss of activity) [Li 2015]; DMSO (10%, 18.3% loss of activity) [Li 2015]; EDTA (10 mM, 83% loss of activity) [Li 2015]; ethanol (20%, 29.5% loss of activity) [Li 2015]; Fe2+ (1 mM, 74.7% loss of activity) [Li 2015]; Fe3+ (1 mM, 85.9% loss of activity) [Li 2015]; methanol (20%, 22.4% loss of activity) [Li 2015]; Mn2+ (1 mM, 35.2% loss of activity) [Li 2015]; Ni2+ (1 mM, 59.7% loss of activity) [Li 2015]; SDS (2 mg/ml, 46.5% loss of activity) [Li 2015]; Zn2+ (1 mM, 91.9% loss of activity) [Li 2015]
KM in Corallococcus sp. EGB: for soluble starch (Km-value: 6.61 mg/ml, pH 7.0, 50°C) [Li 2015]
Subunits in Corallococcus sp. EGB: x * 43000, SDS-PAGE [Li 2015]
Molecular weight in Corallococcus sp. EGB: 43000 Da (SDS-PAGE) [Li 2015]; 55460 Da (calculated from sequence) [Li 2015]
pH optimum in Corallococcus sp. EGB: 7 [Li 2015]
pH range in Corallococcus sp. EGB: 5-9 (pH 5.0: about 30% of maximal activity, pH 9.0: about 40% of maximal activity) [Li 2015]
Temperature optimum in Corallococcus sp. EGB: 50 °C (optimally active at 50°C in Tris-HCl buffer (50 mM, pH 7.0)) [Li 2015]
Temperature range in Corallococcus sp. EGB: 40-70 °C (40°C: about 50% of maximal activity, 70°C: about 30% of maximal activity) [Li 2015]
pI in Corallococcus sp. EGB: 6.45 (calculated from sequence) [Li 2015]
pH stability in Corallococcus sp. EGB: 5-10 (stable) [Li 2015]
Thermal stability in Corallococcus sp. EGB: 50 °C (stable below) [Li 2015]
Stability in Corallococcus sp. EGB: the enzyme is highly tolerant to high concentrations of salts, detergents, and various organic solvents [Li 2015]; the enzyme is still active in the presence of high salt concentrations, with 74% and 88% of its activity being retained in 1 M NaCl and KCl solutions, respectively, and 67% of its activity being retained in a 3 M KCl solution. The enzymatic activity is reduced when the NaCl concentration is 2 M [Li 2015]
Cloning in Corallococcus sp. EGB: expression in Escherichia coli BL21(DE3) with a hexahistidine tag [Li 2015]
Purification in Corallococcus sp. EGB: Ni-nitrilotriacetic acid affinity chromatography [Li 2015]
Application in Corallococcus sp. EGB: industry (applications in starch processing technologies because of its highly specific activity, halotolerance, unique substrate specificity, and end product pattern) [Li 2015]
Reaction and mechanism in Niallia circulans: (Glcalpha(1-4))m + H2O = (Glcalpha(1-4))m-6 + maltohexaose (alpha-amylase, product is linear oligosaccharide containing alpha-1,4-glucosidic linkages) [Takasaki 1982]
Substrates and products in Niallia circulans: maltohexaose + H2O -> maltose + maltotetraose (poor substrate; product: main product) [Takasaki 1982]; products have alpha-configuration [Takasaki 1982]; G-6, alpha-1,6-glucosidic linkages in pullulan, amylopectin etc.: not a substrate [Takasaki 1982]; G-6, action pattern [Takasaki 1982]; starch + H2O -> maltohexaose + ? (soluble starch; product: main product) [Takasaki 1982]; starch + H2O -> maltohexaose + ? (soluble starch; product: G-6, about 30-34% maltohexaose) [Takasaki 1982]; maltohexaose + H2O -> maltose + maltotetraose (product: main product) [Taniguchi 1982]; starch + H2O -> maltohexaose + ? (F-2, potato starch granules: 40%, corn starch: 83% and barley starch: 71%; product: main product) [Taniguchi 1982]; starch + H2O -> maltohexaose + ? (F-2, potato starch granules: 40%, corn starch: 83% and barley starch: 71%; product: F-2, produces only maltohexaose in the early stage of the reaction) [Taniguchi 1982]; starch + H2O -> maltohexaose + ? (F-2, gelatinized starch; product: main product) [Taniguchi 1982]; starch + H2O -> maltohexaose + ? (F-2, gelatinized starch; product: F-2, produces only maltohexaose in the early stage of the reaction) [Taniguchi 1982]
Metals and ions in Niallia circulans: MgSO4 (G-6, slight activation) [Takasaki 1982]
Inhibitors (-) in Niallia circulans: AgNO3 (G-6) [Takasaki 1982]; BaCl2 (G-6, slight inactivation) [Takasaki 1982]; CaCl2 (G-6) [Takasaki 1982]; Co2+ (G-6, strong inhibition) [Takasaki 1982]; CoCl2 (G-6, strong inhibition) [Takasaki 1982]; Cu2+ (G-6, strong inhibition) [Takasaki 1982]; CuSO4 (G-6, strong inhibition) [Takasaki 1982]; Fe2+ (G-6, strong inhibition) [Takasaki 1982]; FeSO4 (G-6, strong inhibition) [Takasaki 1982]; Hg2+ (G-6, very strong inhibition) [Takasaki 1982]; HgCl2 (G-6, very strong inhibition) [Takasaki 1982]; MnCl2 (G-6, slight inactivation) [Takasaki 1982]; NiCl2 (G-6) [Takasaki 1982]; SrCl2 (G-6) [Takasaki 1982]; Zn2+ (G-6, strong inhibition) [Takasaki 1982]; ZnSO4 (G-6, strong inhibition) [Takasaki 1982]
Specific activity in Niallia circulans: G-6 [Takasaki 1982]
Localisation in Niallia circulans: extracellular [Takasaki 1982, Taniguchi 1982]
Source tissue in Niallia circulans: culture filtrate [Takasaki 1982, Taniguchi 1982]
Molecular weight in Niallia circulans: 76000 Da (G-6, gel filtration) [Takasaki 1982]
pH optimum in Niallia circulans: 8 (G-6) [Takasaki 1982]
pH range in Niallia circulans: 5-10 (G-6, about 40% of activity at pH 5.0 and 10.0) [Takasaki 1982]
Temperature optimum in Niallia circulans: 60 °C (G-6) [Takasaki 1982]
pH stability in Niallia circulans: 5-10 (G-6, stable between) [Takasaki 1982]
Thermal stability in Niallia circulans: 50 °C (G-6, stable below, Ca2+ not very effective for protecting the enzyme from heat) [Takasaki 1982]
Purification in Niallia circulans: G-6 [Takasaki 1982]
Reaction and mechanism in Bacillus sp. H-167: (Glcalpha(1-4))m + H2O = (Glcalpha(1-4))m-6 + maltohexaose (alpha-amylase, product is linear oligosaccharide containing alpha-1,4-glucosidic linkages) [Hayashi 1988]
Substrates and products in Bacillus sp. H-167: amylopectin + H2O -> maltohexaose + ? [Hayashi 1988]; amylose + H2O -> maltohexaose [Hayashi 1988]; glycogen + H2O -> maltohexaose [Hayashi 1988]; maltohexaose + H2O -> maltose + maltotetraose (product: main product) [Hayashi 1988]; maltohexaose + H2O -> D-glucose + maltopentaose (product: small amounts) [Hayashi 1988]; maltohexaose + H2O -> maltotriose + ? (product: small amounts) [Hayashi 1988]; products have alpha-configuration [Hayashi 1988]; pullulan, dextran or alpha-, beta- or gamma-cyclodextrin: not a substrate [Hayashi 1988]; starch + H2O -> maltohexaose + ? (soluble starch; product: main product) [Hayashi 1988]; starch + H2O -> maltohexaose + ? (soluble starch; product: 25-30% maltohexaose in early stage of hydrolysis, alpha-anomer product) [Hayashi 1988]
Specific activity in Bacillus sp. H-167: 116 µmol/min/mg (H-I-2) [Hayashi 1988]; 124 µmol/min/mg (H-II) [Hayashi 1988]; 147 µmol/min/mg (H-I-1) [Hayashi 1988]
Source tissue in Bacillus sp. H-167: culture filtrate [Hayashi 1988]
Molecular weight in Bacillus sp. H-167: 59000 Da (H-I-2, SDS-PAGE) [Hayashi 1988]; 73000 Da (H-I-1, SDS-PAGE) [Hayashi 1988]; 80000 Da (H-II, SDS-PAGE) [Hayashi 1988]; multiple forms G6-amylase having molecular masses: 100000, 90000, 80000, 73000, and 60000, due to intracellular proteolysis of the enzyme [Shirokizawa 1990]; 100000 Da (multiple forms G6-amylase having molecular masses: 100000, 90000, 80000, 73000, and 60000, due to intracellular proteolysis of the enzyme) [Shirokizawa 1990]; 100000 Da (molecular weight of largest G6-amylase produced in E. coli HB101, SDS-PAGE) [Shirokizawa 1990]; 102600 Da (mature G6-amylase, before proteolytic processing at the COOH-terminal side of enzyme, calculated from nucleotide sequence) [Shirokizawa 1990]
pH optimum in Bacillus sp. H-167: 10.5 [Shirokizawa 1990]
Temperature optimum in Bacillus sp. H-167: 60 °C [Shirokizawa 1990]
Cloning in Bacillus sp. H-167: expressed and multiform G6-amylase produced in Escherichia coli HB101 [Shirokizawa 1990]
Application in Bacillus sp. H-167: synthesis (very advantageous for obtaining pure maltohexaose) [Hayashi 1988]
Substrates and products in Bacillus sp. (in: Bacteria): amylose + H2O -> maltohexaose + maltotriose + maltoheptaose [Kanai 2004]; maltoheptaose + H2O -> maltohexaose + maltotriose + maltotetraose + maltopentaose + maltose + D-glucose [Kanai 2004]; starch + H2O -> maltohexaose + ? [Kanai 2004]; amylose + H2O -> maltohexaose (product: the G6-amylase can hydrolyze almost no maltohexaose and its shorter oligosaccharides as substrates) [Kanai 2006]
Specific activity in Bacillus sp. (in: Bacteria): 0.7 µmol/min/mg (starch, culture medium, pH 7.6) [Kanai 2004]; 1.5 µmol/min/mg (starch, purified enzyme, pH 7.6) [Kanai 2004]; 18.8 µmol/min/mg (starch, purified enzyme, pH 8.8) [Kanai 2004]
pH optimum in Bacillus sp. (in: Bacteria): 8.8 [Kanai 2004, Kanai 2006]
pH range in Bacillus sp. (in: Bacteria): 4.7-10.8 [Kanai 2004]
Temperature optimum in Bacillus sp. (in: Bacteria): 45 °C [Kanai 2004]; 40 °C [Kanai 2006]
Temperature range in Bacillus sp. (in: Bacteria): 45-70 °C (activity decreases to less than 20% above 55°C) [Kanai 2004]
pH stability in Bacillus sp. (in: Bacteria): 4.7-10.8 (retaining more than 50% of starch-degrading activity at 37°C) [Kanai 2004]
Thermal stability in Bacillus sp. (in: Bacteria): 55 °C (activity decreases to less than 20% above 55°C) [Kanai 2004]
Crystal structure in Bacillus sp. (in: Bacteria): hanging drop vapor diffusion method [Kanai 2004]; hanging-drop vapor diffusion method [Kanai 2006]
Cloning in Bacillus sp. (in: Bacteria): expressed in Bacillus subtilis strain 207-25 [Kanai 2004]; Wild-type G6-amylase for use in crystallographic analysis produced by the transformants of Bacillus subtilis 207-25, wild-type and mutant G6-amylases for use in activity measurement were produced in a protease-deficient mutant Escherichia coli ME8417 [Kanai 2006]
Purification in Bacillus sp. (in: Bacteria): DEAE-Sepharose column chromatography [Kanai 2004]; gel filtration [Kanai 2006]
Application in Bacillus sp. (in: Bacteria): food industry (production of maltohexaose with low sweetness, low viscosity, and high efficiency for the uptake of energy by humans) [Kanai 2006]

Enzyme: EC 3.2.1.98: glucan 1,4-alpha-maltohexaosidase.
Class: Hydrolases > Glycosylases > Glycosidases, i.e. enzymes that hydrolyse O- and S-glycosyl compounds
Synonyms: Aerobacter aerogenes amylase, alpha-amylase, Amy, AmyUS100, exo-maltohexao-hydrolase, exo-maltohexaohydrolase, exo-maltohexaose hydrolase, exomaltohexaohydrolase, G6-amylase, G6-forming amylase, G6-forming exo-alpha amylase, G6-producing amylase, maltohexaohydrolase, exo-, maltohexaose and maltoheptaose-forming amylase, maltohexaose forming alpha-amylase, maltohexaose producing alkaline amylase, maltohexaose producing amylase, maltohexaose-forming amylase, maltohexaose-producing alpha-amylase, Maltohexaose-producing amylase, maltohexaose-producing exo-amylase, maltose-producing alpha-amylase, thermostable alpha-amylase
Protein in Klebsiella pneumoniae: Aerobacter aerogenes; ultraviolet-induced mutant [Ogawa 1990, Monma 1983]; Aerobacter aerogenes [Nakakuki 1984, Kainuma 1975, Kainuma 1972]; Aerobacter aerogenes; native and immobilized, by irradiation method, enzyme; ultraviolet-induced mutant [Nakakuki 1983]; Aerobacter aerogenes; ultraviolet-induced mutant; ultraviolet-induced mutant from Aerobacter aerogenes IFO-3321; IFO-3321 [Nakakuki 1982a]; Aerobacter aerogenes; ultraviolet-induced mutant; IFO-3321 [Nakakuki 1982b]; studied in [Momma 2000, Momma 2004]
Names used in Klebsiella pneumoniae: G6-forming amylase [Ogawa 1990, Nakakuki 1984, Nakakuki 1982b]; maltohexaose-forming amylase [Ogawa 1990]; Aerobacter aerogenes amylase [Nakakuki 1984]; G6-forming exo-alpha amylase [Nakakuki 1984]; maltohexaose producing amylase [Kainuma 1975, Kainuma 1972]; maltohexaose-producing exo-amylase [Kainuma 1975]; G6-producing amylase [Kainuma 1972]; G6-amylase [Momma 2004]; maltohexaose-producing alpha-amylase [Momma 2004]
Protein in Corallococcus sp. EGB: studied in [Li 2015]
Names used in Corallococcus sp. EGB: AmyM [Li 2015]
Protein in Niallia circulans: G-6 [Takasaki 1982]; F-2 [Taniguchi 1982]
Protein in Bacillus sp. H-167: alkalophilic bacterium, 3 enzymes: H-I-1, H-I-2, H-II [Hayashi 1988]; alkalophilic bacterium: multiple forms of maltohexaose-forming amylase due to intracellular proteolysis of the enzyme [Shirokizawa 1990]
Names used in Bacillus sp. H-167: maltohexaose-forming amylase [Hayashi 1988, Shirokizawa 1990]; G6-amylase [Shirokizawa 1990]
Protein in Bacillus sp. (in: Bacteria): P19571 (alkalophilic strain 707) [Kanai 2004]; P19571 [Kanai 2006]
Names used in Bacillus sp. (in: Bacteria): G6-amylase [Kanai 2004, Kanai 2006]; maltohexaose-producing alpha-amylase [Kanai 2004]; Maltohexaose-producing amylase [Kanai 2006]

References:
[Ogawa 1990] Ogawa, K.; Uejima, O.; Nakakuki, T.; Usui, T.; Kainuma, K. Enzymatic synthesis of p-nitrophenyl alpha-maltoheptaoside by transglycosylation of maltohexaose-forming amylase (1990), Agric. Biol. Chem., 54, 581-586.
[Nakakuki 1984] Nakakuki, T.; Azuma, K.; Kainuma, K. Action patterns of various exo-amylases and the anomeric configurations of their products (1984), Carbohydr. Res., 128, 297-310.
[Monma 1983] Monma, M.; Nakakuki, T.; Kainuma, K. Formation and hydrolysis of maltohexaose by an extracellular exo-maltohexaohydrolase (1983), Agric. Biol. Chem., 47, 1769-1774.
[Kainuma 1975] Kainuma, K.; Wako, K.; Kobayashi, S.; Nogami, A.; Suzuki, S. Purification and some properties of a novel maltohexaose-producing exo-amylase from Aerobacter aerogenes (1975), Biochim. Biophys. Acta, 410, 333-346.
[Nakakuki 1983] Nakakuki, T.; Hayashi, T.; Monma, M.; Kawashima, K.; Kainuma, K. Immobilization of the exo-maltohexaohydrolase by the irradiation method (1983), Biotechnol. Bioeng., 25, 1095-1107.
[Hayashi 1988] Hayashi, T.; Akiba, T.; Horikoshi, K. Production and purification of new maltohexaose-forming amylases from alkalophilic Bacillus sp. H-167 (1988), Agric. Biol. Chem., 52, 443-448.
[Kainuma 1972] Kainuma, K.; Kobayashi, S.; Ito, T.; Suzuki, S. Isolation and action pattern of maltohexaose producing amylase from Aerobacter aerogenes (1972), FEBS Lett., 26, 281-285.
[Nakakuki 1982a] Nakakuki, T.; Azuma, K.; Monma, M.; Kainuma, K. Purification and some properties of an extracellular exo-maltohexaohydrolase from an Aerobacter aerogenes mutant (1982), J. Jpn. Soc. Starch Sci., 29, 188-197.
[Nakakuki 1982b] Nakakuki, T.; Kainuma, K exo-Maltohexaohydrolase. Recent development of studies on the exo-maltohexaohydrolase (1982), J. Jpn. Soc. Starch Sci., 29, 138-144.
[Shirokizawa 1990] Shirokizawa, O.; Akiba, T.; Horikoshi, K. Nucleotide sequence of the G6-amylase gene from alkalophilic Bacillus sp. H-167 (1990), FEMS Microbiol. Lett., 70, 131-135.
[Takasaki 1982] Takasaki, Y. Production of maltohexaose by alpha-amylase from Bacillus circulans G-6 (1982), Agric. Biol. Chem., 46, 1539-1547.
[Taniguchi 1982] Taniguchi, H.; Odashima, F.; Igarashi, M.; Maruyama, Y.; Nakamura, M. Characterization of a potato starch-digesting bacterium and its production of amylase (1982), Agric. Biol. Chem., 46, 2107-2115.
[Momma 2000] Momma, M. Cloning and sequencing of the maltohexaose-producing amylase gene of Klebsiella pneumoniae (2000), Biosci. Biotechnol. Biochem., 64, 428-431.
[Momma 2004] Momma, M.; Fujimoto, Z. Expression, crystallization and preliminary X-ray crystallographic studies of Klebsiella pneumoniae maltohexaose-producing alpha-amylase (2004), Acta Crystallogr. Sect. D, 60, 2352-2354.
[Kanai 2004] Kanai, R.; Haga, K.; Akiba, T.; Yamane, K.; Harata, K. Biochemical and crystallographic analyses of maltohexaose-producing amylase from alkalophilic Bacillus sp. 707 (2004), Biochemistry, 43, 14047-14056.
[Kanai 2006] Kanai, R.; Haga, K.; Akiba, T.; Yamane, K.; Harata, K. Role of Trp140 at subsite -6 on the maltohexaose production of maltohexaose-producing amylase from alkalophilic Bacillus sp.707 (2006), Protein Sci., 15, 468-477.
[Li 2015] Li, Z.; Wu, J.; Zhang, B.; Wang, F.; Ye, X.; Huang, Y.; Huang, Q.; Cui, Z. AmyM, a novel maltohexaose-forming alpha-amylase from Corallococcus sp. strain EGB (2015), Appl. Environ. Microbiol., 81, 1977-1987 .